Organism: Bacillus amyloliquefaciens FZB42
Source: RegPrecise 3
Regulator type: RNA regulatory element
Size: 5 genes in 2 operons
Method: comparative genomics reconstruction; positions are relative to the first gene's start codon

Regulated operons:
Operon ribD-ribE-ribBA-ribH
  Element: AGAGAAGCTATGCAA... at -133 (score 114.5)
  ribD (RBAM_021420): Diaminohydroxyphosphoribosylaminopyrimidine deaminase (EC 3.5.4.26) / 5-amino-6-(5-phosphoribosylamino)uracil reductase (EC 1.1.1.193)
  ribE (RBAM_021410): Riboflavin synthase alpha chain (EC 2.5.1.9)
  ribBA (RBAM_021400): 3,4-dihydroxy-2-butanone 4-phosphate synthase / GTP cyclohydrolase II (EC 3.5.4.25)
  ribH (RBAM_021390): 6,7-dimethyl-8-ribityllumazine synthase (EC 2.5.1.9)
Operon ribU
  Element: AGGTTCAGCAGACGT... at -149 (score 125.3)
  ribU (RBAM_021200): Substrate-specific component RibU of riboflavin ECF transporter

Regulon: FMN regulon
Biological process: Riboflavin biosynthesis
Effector: Flavin mononucleotide
Regulator family: RF00050
Regulog: FMN - Bacillales
